1,2-dipalmitoylphosphatidylglycerol
Homo sapiens, Comparative Toxicogenomics Database, MeSH C030345

Interactions in context:
- 1,2-dipalmitoylphosphatidylglycerol inhibits the reaction [Copper promotes the reaction [Ascorbic Acid results in decreased activity of PON1 protein]] (PMID 15104111)
